One subsystem of Imam2011_RhodobacterSphaeroides_MetabolicNetwork (BioModels MODEL1106220000), a genome-scale metabolic model of Cereibacter sphaeroides: 2 reactions.

reaction | equation | compartment | EC | gene rule | PMID
Biomass (Photo) | 53.6466 ATP + 0.831653 L-Alanyl-tRNA + 0.437777 L-Arginyl-tRNA(Arg) + 0.144503 L-Asparaginyl-tRNA(Asn) + 0.339612 L-Aspartyl-tRNA(Asp) + 0.0725563 L-Cysteinyl-tRNA(Cys) + 0.162794 L-Glutamyl-tRNA(Glu) + 0.407291 Glutaminyl-tRNA + 0.562159 Glycyl-tRNA(Gly) + 0.138406 L-Histidyl-tRNA(His) + 0.295103 L-Isoleucyl-tRNA(Ile) + 0.55972 L-Leucyl-tRNA + 0.169501 L-Lysyl-tRNA + 0.160965 L-Methionyl-tRNA + 0.207304 L-Phenylalanyl-tRNA(Phe) + 0.329247 L-Prolyl-tRNA(Pro) + 0.278031 L-Seryl-tRNA(Ser) + 0.318272 L-Threonyl-tRNA(Thr) + 0.0640202 L-Tryptophanyl-tRNA(Trp) + 0.122553 L-Tyrosyl-tRNA(Tyr) + 0.459726 L-Valyl-tRNA(Val) + 0.063116 GTP + 0.0612705 CTP + 0.029528 UTP + 0.010573 dATP + 0.0105867 dGTP + 0.0234682 dCTP + 0.0236595 dTTP + 0.0274 [GlcNAc-(1->4)-Mur2Ac(oyl-L-Ala-g-D-Glu-A2pm-D-Ala-D-Ala)]n- + 0.00834 LPS + 0.08905 Phosphatidylethanolamine + 0.100182 Phosphatidylglycerol + 0.044525 Phosphatidylcholine + 0.002783 Cardiolipin + 0.027828 Sulfoquinovosyldiacylglycerol + 0.00317621 Bacteriochlorophylla + 0.00142908 Spheroidene + 0.00214 NAD + 5e-05 NADH + 0.000129 NADP + 0.000398 NADPH + 3e-06 Succinyl-CoA + 5e-05 Acetyl-CoA + 5.9e-05 CoA + 1e-05 FAD + 0.049752 5-Methyltetrahydrofolate + 0.000995 AMP + 0.00299 D-Glucose1-phosphate + 0.03483 Putrescine + 0.00697 Spermidine + 5.9e-05 S-Adenosyl-L-methionine + 5.9e-05 Thiamindiphosphate + 5.9e-05 Pyridoxalphosphate + 5.9e-05 HemeO + 5.9e-05 Riboflavin + 5.9e-05 di-trans,poly-cis-Undecaprenyldiphosphate + 5.9e-05 2-Octaprenylphenol + 5.9e-05 Glutathione + 5.9e-05 Biotinyl-5'-AMP -> 53.6157 ADP + 53.6157 Orthophosphate + 53.6157 H2O + 53.6157 H + 0.28447 Diphosphate + 0.831653 tRNA(Ala) + 0.437777 tRNA(Arg) + 0.144503 tRNA(Asn) + 0.339612 tRNA(Asp) + 0.0725563 tRNA(Cys) + 0.162794 tRNA(Glu) + 0.407291 tRNA(Gln) + 0.562159 tRNA(Gly) + 0.138406 tRNA(His) + 0.295103 tRNA(Ile) + 0.55972 tRNA(Leu) + 0.169501 tRNA(Lys) + 0.160965 tRNA(Met) + 0.207304 tRNA(Phe) + 0.329247 tRNA(Pro) + 0.278031 tRNA(Ser) + 0.318272 tRNA(Thr) + 0.0640202 tRNA(Trp) + 0.122553 tRNA(Tyr) + 0.459726 tRNA(Val) | cytosol | - | - | -
Biomass (Aero) | 48.8796 ATP + 0.817579 L-Alanyl-tRNA + 0.430368 L-Arginyl-tRNA(Arg) + 0.142057 L-Asparaginyl-tRNA(Asn) + 0.333865 L-Aspartyl-tRNA(Asp) + 0.0713284 L-Cysteinyl-tRNA(Cys) + 0.160039 L-Glutamyl-tRNA(Glu) + 0.400398 Glutaminyl-tRNA + 0.552645 Glycyl-tRNA(Gly) + 0.136063 L-Histidyl-tRNA(His) + 0.290109 L-Isoleucyl-tRNA(Ile) + 0.550248 L-Leucyl-tRNA + 0.166633 L-Lysyl-tRNA + 0.158241 L-Methionyl-tRNA + 0.203795 L-Phenylalanyl-tRNA(Phe) + 0.323675 L-Prolyl-tRNA(Pro) + 0.273326 L-Seryl-tRNA(Ser) + 0.312886 L-Threonyl-tRNA(Thr) + 0.0629368 L-Tryptophanyl-tRNA(Trp) + 0.120479 L-Tyrosyl-tRNA(Tyr) + 0.451946 L-Valyl-tRNA(Val) + 0.0934719 GTP + 0.0907388 CTP + 0.0437295 UTP + 0.0185403 dATP + 0.0185643 dGTP + 0.0411528 dCTP + 0.0414882 dTTP + 0.0274 [GlcNAc-(1->4)-Mur2Ac(oyl-L-Ala-g-D-Glu-A2pm-D-Ala-D-Ala)]n- + 0.00834 LPS + 0.077027 Phosphatidylethanolamine + 0.086655 Phosphatidylglycerol + 0.038513 Phosphatidylcholine + 0.002407 Cardiolipin + 0.024071 Sulfoquinovosyldiacylglycerol + 6.76934e-05 Spheroidenone + 0.00214 NAD + 5e-05 NADH + 0.000129 NADP + 0.000398 NADPH + 3e-06 Succinyl-CoA + 5e-05 Acetyl-CoA + 5.9e-05 CoA + 1e-05 FAD + 0.049752 5-Methyltetrahydrofolate + 0.000995 AMP + 0.00299 D-Glucose1-phosphate + 0.03483 Putrescine + 0.00697 Spermidine + 5.9e-05 S-Adenosyl-L-methionine + 5.9e-05 Thiamindiphosphate + 5.9e-05 Pyridoxalphosphate + 5.9e-05 HemeO + 5.9e-05 Riboflavin + 5.9e-05 di-trans,poly-cis-Undecaprenyldiphosphate + 5.9e-05 Ubiquinone + 5.9e-05 Glutathione + 5.9e-05 Biotinyl-5'-AMP -> 48.8341 ADP + 48.8341 Orthophosphate + 48.8341 H2O + 48.8341 H + 0.28447 Diphosphate + 0.817579 tRNA(Ala) + 0.430368 tRNA(Arg) + 0.142057 tRNA(Asn) + 0.333865 tRNA(Asp) + 0.0713284 tRNA(Cys) + 0.160039 tRNA(Glu) + 0.400398 tRNA(Gln) + 0.552645 tRNA(Gly) + 0.136063 tRNA(His) + 0.290109 tRNA(Ile) + 0.550248 tRNA(Leu) + 0.166633 tRNA(Lys) + 0.158241 tRNA(Met) + 0.203795 tRNA(Phe) + 0.323675 tRNA(Pro) + 0.273326 tRNA(Ser) + 0.312886 tRNA(Thr) + 0.0629368 tRNA(Trp) + 0.120479 tRNA(Tyr) + 0.451946 tRNA(Val) | cytosol | - | - | -

Subsystem: Biomass production